MNXR101985: Nitrite transport out via proton antiport

Reaction: PMF [side 1] + nitrite [side 2] = PMF [side 2] + nitrite [side 1]
Mass and charge balanced. Transport between compartments.
Compounds:
- PMF (MNXM01; mnx:PMF), H, charge 1, SMILES [H+]
- nitrite (MNXM107; chebi:16301), NO2, charge -1, SMILES O=N[O-]

The same reaction in each source database:
- BiGG NO2t3 (Nitrite transport out via proton antiport): H+ [cytosol] + Nitrite [extracellular] = Nitrite [cytosol] + H+ [extracellular]
- MetaCyc TRANS-RXN-26 (nitrite:proton antiport): H+ [outside] + nitrite [inside] <=> H+ [inside] + nitrite [outside]
- Rhea 28979: nitrite(in) + H(+)(out) = nitrite(out) + H(+)(in)
- ModelSEED rxn05626 (nitrite transport out via proton antiport; NO2t3; TRANS-RXN-26.cp; nitrite:proton antiport): H+ [outside] + Nitrite [inside] = H+ [inside] + Nitrite [outside]
- ModelSEED rxn29093 (TRANS-RXN-26.cp; nitrite transport out via proton antiport; nitrite:proton antiport): H+ [outside] + Nitrite [inside] = H+ [inside] + Nitrite [outside]
- VMH NO2t3: h [extracellular] + Nitrite [cytosol] => h [cytosol] + Nitrite [extracellular]
